AMN: pathway-derived functional interactions
Reactome functional interaction network. Organism: Homo sapiens.

- AMN acts on [catalysis, same complex, shared input] CBLIF.
- AMN is functionally linked, without direction, to [same complex, shared input] APOA1.
- AMN is functionally linked, without direction, to [same complex] CUBN.